Ganglioside GA2(d20:1(4E))

SwissLipids class SLM:000758388.
Synonyms: N-acetyl-beta-D-galactosaminyl-(1->4)-beta-D-galactosyl-(1->4)-beta-D-glucosyl-(1<->1')-ceramide(d20:1(4E))
Parent class: Ganglioside GA2
Formula: C41H73N2O18R
SMILES: O[C@H]1[C@H]([C@H](O[C@H]([C@@H]1O)O[C@@H]2[C@H](O[C@@H](OC[C@@H]([C@@H](/C=C/CCCCCCCCCCCCCCC)O)NC(=O)*)[C@@H]([C@H]2O)O)CO)CO)O[C@H]3[C@@H]([C@H]([C@@H](O)[C@H](O3)CO)O)NC(C)=O
ChEBI: CHEBI:141632
Lipid structures in the class: 85